Candidate Homo sapiens genes, from OCR of the figure and alias matching: CYP17A1, CYP11A1, SRD5A1, SULT2A1, STS

Caption: Canonical and alternative androgen biosynthesis pathways. Androgens are synthesized from cholesterol via multiple enzymatic steps, most of which are catalyzed by members of the cytochrome P450 (CYP) family. CYP11A1 is responsible for side chain cleavage of cholesterol, converting cholesterol to pregnenolone. Pregnenolone is then metabolized to dehydro-epiandrosterone (DHEA) and androstenedione (AD) via CYP17A1, which catalyzes both the 17 α-hydroxylation and the subsequent 17,20-lyase cleavage. The ‘canonical pathway’ for testosterone synthesis involves conversion of the major adrenal androgen DHEA and AD to testosterone in the testis, followed by irreversible 5α-reduction of testosterone to the higher affinity ligand DHT by 5α-reductases (SRD5A). 5α-reduction of upstream steroids, as opposed to 5α-reduction of testosterone, leads to DHT synthesis that bypasses testosterone through at least two pathways. In the ‘androstanedione pathway’, AD may be converted to 5-androstanedione by SRD5A that can then be converted into DHT by 17βHSD(s). Another alternative pathway to DHT occurs when 17-hydroxyprogesterone accumulates and SRD5A enzymes are present. In this alternative or ‘backdoor’ pathway, 17-hydroxyprogesterone is 5α- and 3α- reduced before the 17,20-lyase reaction of CYP17A1, yielding the 5α-reduced androgen androsterone. This pathway yields DHT without using DHEA, AD and testosterone as intermediates.
Paper: Targeting the androgen receptor pathway in castration-resistant prostate cancer: progresses and prospects. R Ferraldeschi, et al. Oncogene. ;34(14):1745-1757. PMC4333106, F2
Pathway figure: Canonical and alternative androgen biosynthesis pathways
